Protein: MET (MET proto-oncogene, receptor tyrosine kinase)
Organism: Homo sapiens
Source: PhosphoSitePlus regulatory sites
Protein type: EC 2.7.10.1; KINASE; Kinase, protein; Membrane protein, integral; Oncoprotein; Protein kinase, TK; Protein kinase, tyrosine (receptor)
UniProt: P08581

Modified sites with a known effect (9):
- S985 phosphorylation: PHLDRLVsARSVSPT | function: enzymatic activity, inhibited; intracellular localization | process: cell motility, induced; signaling pathway regulation | note: increased intracellular localization, and decreased cell membrane localization   ; signaling to induce lamellipodia formation and ROS generation in lung cells; in vitro; Ser985 phosphorylation blocks Tyr1234 phosphorylation of c-Met | PMID 23618918; 24634221; 27147579; 8294430
- Y1003 phosphorylation: VSNESVDyRATFPED | function: activity, induced; protein degradation; protein stabilization; molecular association, regulation; ubiquitination; receptor desensitization, altered; enzymatic activity, induced | process: carcinogenesis, inhibited; cell growth, inhibited; apoptosis, induced; cell motility, induced; cell motility, inhibited; signaling pathway regulation; cell growth, altered | protein binding: Cbl-c (induced); PTP1B (induced); PTPN2 (induced); CBL (induced) | PMID 11741535; 18819921; 19450681; 24634221; 36268649
- S1016 phosphorylation: EDQFPNSsQNGSCRQ | process: cell cycle regulation; chromatin organization, altered; cell growth, induced | PMID 37188738
- Y1194 phosphorylation: QVAKGMKyLASKKFV | domain PK_Tyr_Ser-Thr | function: protein conformation; enzymatic activity, induced | PMID 14559966
- Y1234 phosphorylation: RDMYDKEyYSVHNKT | domain PK_Tyr_Ser-Thr | function: activity, induced; molecular association, regulation; protein conformation; phosphorylation; enzymatic activity, induced | process: carcinogenesis, induced; cell growth, induced; cell motility, induced; cell motility, altered; apoptosis, inhibited; signaling pathway regulation; cell growth, altered | protein binding: GRB2 (induced); PTP1B (induced); PTPN2 (induced) | other binding: Other (disrupted) | PMID 10490849; 12746450; 14559966; 18819921; 21247903; 21918175; 22081023; 24634221; 27147579; 37162635; 37806493; 38474118; 7961992; 8302603
- Y1235 phosphorylation: DMYDKEYySVHNKTG | domain PK_Tyr_Ser-Thr | function: activity, induced; molecular association, regulation; protein conformation; phosphorylation; enzymatic activity, induced | process: carcinogenesis, induced; cell growth, induced; cell motility, induced; cell motility, altered; apoptosis, inhibited; signaling pathway regulation; cell growth, altered | protein binding: PTP1B (induced); PTPN2 (induced) | other binding: Other (disrupted) | PMID 10490849; 12746450; 14559966; 1655790; 18819921; 21247903; 21918175; 22081023; 24634221; 37806493; 38474118; 7961992; 8302603
- Y1313 phosphorylation: EYCPDPLyEVMLKCW | domain PK_Tyr_Ser-Thr | function: activity, induced | process: cell motility, induced; cell growth, induced; signaling pathway regulation | note: signaling to induce lamellipodia formation and ROS generation in lung cells; Ras/MAPK signaling pathway | PMID 21777671; 24634221
- Y1349 phosphorylation: STFIGEHyVHVNATY | function: activity, induced; molecular association, regulation; enzymatic activity, induced | process: carcinogenesis, induced; cell motility, induced; cell growth, induced; cell motility, altered; signaling pathway regulation; cell growth, altered | protein binding: GRB2 (induced); Src (induced); PLCG1 (induced); Ron (induced); GAB1 (induced); Met (induced); SHC1 (induced); FAK (induced); PIK3R1 (induced) | PMID 10490849; 10506185; 10871856; 12766170; 16782899; 21777671; 24634221; 27401557; 7513258; 7687741; 7731718; 8906793; 9391119; 9826708
- Y1356 phosphorylation: YVHVNATyVNVKCVA | function: activity, induced; molecular association, regulation; enzymatic activity, induced | process: carcinogenesis, induced; cell motility, induced; cell growth, induced; cell motility, altered; signaling pathway regulation; cell growth, altered | protein binding: PIK3C2A (induced); GRB2 (induced); Src (induced); PLCG1 (induced); Ron (induced); SOS1 (induced); GAB1 (induced); Met (induced); SHC1 (induced); FAK (induced); PIK3R1 (induced) | note: binding of Gab1 is dependent on Grb2; Double mutant Y1349F/Y1356F inhibits both metastasis and transformation.  N1358H  is also critical for malignant transformation as it affects Grb2 binding and activation of the Ras pathway (mutantGRB-). H1352N which makes an high affinity GRB2 was highly transforming, but not metastatic (mutant 2X Grb2). Expression of the recombinant oncogene TPR-SEA, was comaparable to 2X GRB2 mutant phenotype.      A GRB2/2X GRB2 mutant was rescued by complementation in trans and resumed the ability to invade an in vitro reconstituted basement membrane.   ; promotes cell transformation in Tpr-Met expressing cells | PMID 10490849; 10506185; 10871856; 12766170; 16782899; 21777671; 37162635; 7513258; 7687741; 7731718; 7838524; 7961992; 8547236; 8906793; 9242692; 9391119; 9444958
